Curated chemical-gene interactions, Comparative Toxicogenomics Database
Organism: Rattus norvegicus

The compound binds to protein:
- Ar (PMID 14565775)

Interactions in context:
- the compound inhibits the reaction [16 alpha-iodoestradiol binds to ESR2 protein] (PMID 9048584)

Effects on cell and tissue processes:
- [Atorvastatin results in decreased steroid biosynthetic process] which results in decreased abundance of the compound, in Adrenal Glands (PMID 29574565)
- [Atorvastatin results in decreased steroid biosynthetic process] which results in decreased abundance of the compound, in Brain (PMID 29574565)

Compound: Androstenediol (MeSH D015114)
